sodium arsenite (part 37 of 66)
Homo sapiens, Comparative Toxicogenomics Database, MeSH C017947

- sodium arsenite inhibits the reaction [N-(2-(methylamino)ethyl)-5-isoquinolinesulfonamide results in decreased phosphorylation of POLR2A protein] (PMID 8126066)
- [sodium arsenite results in increased abundance of Arsenic] which results in decreased expression of POLR2A mRNA (PMID 39836092)
- [[sodium arsenite results in increased abundance of Arsenic] co-treated with [manganese chloride results in increased abundance of Manganese]] results in increased expression of POLR2C mRNA (PMID 39836092)
- [sodium arsenite results in increased abundance of Arsenic] which results in increased expression of POLR2C mRNA (PMID 39836092)
- [sodium arsenite results in increased abundance of Arsenic] which results in decreased expression of POLR2G mRNA (PMID 39836092)
- [sodium arsenite results in increased abundance of Arsenic] which results in increased expression of POLR2I mRNA (PMID 39836092)
- [sodium arsenite results in increased abundance of arsenite] which results in decreased expression of POLR2J2 mRNA (PMID 32076005)
- [sodium arsenite results in increased abundance of Arsenic] which results in decreased expression of POLR2J4 mRNA (PMID 39836092)
- [sodium arsenite results in increased abundance of Arsenic] which results in increased expression of POLR2K mRNA (PMID 39836092)
- [[sodium arsenite results in increased abundance of Arsenic] co-treated with [manganese chloride results in increased abundance of Manganese]] results in increased expression of POLR3D mRNA (PMID 39836092)
- [sodium arsenite results in increased abundance of Arsenic] which results in increased expression of POLR3D mRNA (PMID 39836092)
- [[sodium arsenite results in increased abundance of Arsenic] co-treated with [manganese chloride results in increased abundance of Manganese]] results in increased expression of POLR3E mRNA (PMID 39836092)
- [sodium arsenite results in increased abundance of Arsenic] which results in increased expression of POLR3E mRNA (PMID 39836092)
- [[sodium arsenite results in increased abundance of Arsenic] co-treated with [manganese chloride results in increased abundance of Manganese]] results in increased expression of POLR3F mRNA (PMID 39836092)
- [sodium arsenite results in increased abundance of Arsenic] which results in increased expression of POLR3F mRNA (PMID 39836092)
- [[sodium arsenite results in increased abundance of Arsenic] co-treated with [manganese chloride results in increased abundance of Manganese]] results in increased expression of POLR3G mRNA (PMID 39836092)
- [sodium arsenite results in increased abundance of Arsenic] which results in increased expression of POLR3G mRNA (PMID 39836092)
- [sodium arsenite results in increased abundance of Arsenic] which results in increased expression of POM121 mRNA (PMID 39836092)
- [sodium arsenite results in increased abundance of Arsenic] which results in increased expression of POM121C mRNA (PMID 39836092)
- [sodium arsenite results in increased abundance of Arsenic] which results in decreased expression of POMK mRNA (PMID 39836092)
- [sodium arsenite co-treated with lead acetate] results in decreased expression of POMP protein (PMID 38072110)
- [[sodium arsenite results in increased abundance of Arsenic] co-treated with [manganese chloride results in increased abundance of Manganese]] results in increased expression of POMP mRNA (PMID 39836092)
- [sodium arsenite results in increased abundance of Arsenic] which results in increased expression of POMP mRNA (PMID 39836092)
- [[sodium arsenite results in increased abundance of Arsenic] co-treated with [manganese chloride results in increased abundance of Manganese]] results in decreased expression of POMT1 mRNA (PMID 39836092)
- [sodium arsenite results in increased abundance of Arsenic] which results in decreased expression of POMT1 mRNA (PMID 39836092)
- [Polystyrenes results in increased abundance of Microplastics] promotes the reaction [sodium arsenite results in increased expression of POMT2 mRNA] (PMID 38100851)
- [sodium arsenite results in increased abundance of Arsenic] which results in increased expression of PON2 mRNA (PMID 39836092)
- [[sodium arsenite results in increased abundance of Arsenic] co-treated with [manganese chloride results in increased abundance of Manganese]] results in increased expression of POP1 mRNA (PMID 39836092)
- [sodium arsenite results in increased abundance of Arsenic] which results in increased expression of POP1 mRNA (PMID 39836092)
- [[sodium arsenite results in increased abundance of Arsenic] co-treated with [manganese chloride results in increased abundance of Manganese]] results in increased expression of POP4 mRNA (PMID 39836092)
- [sodium arsenite results in increased abundance of Arsenic] which results in increased expression of POP4 mRNA (PMID 39836092)
- [[sodium arsenite results in increased abundance of Arsenic] co-treated with [manganese chloride results in increased abundance of Manganese]] results in increased expression of POPDC1 mRNA (PMID 39836092)
- [sodium arsenite results in increased abundance of Arsenic] which results in increased expression of POPDC1 mRNA (PMID 39836092)
- [[sodium arsenite results in increased abundance of Arsenic] co-treated with [manganese chloride results in increased abundance of Manganese]] results in increased expression of POPDC3 mRNA (PMID 39836092)
- [sodium arsenite results in increased abundance of Arsenic] which results in increased expression of POPDC3 mRNA (PMID 39836092)
- [sodium arsenite results in increased abundance of Arsenic] which results in increased expression of PORCN mRNA (PMID 39836092)
- [[sodium arsenite results in increased abundance of Arsenic] co-treated with [manganese chloride results in increased abundance of Manganese]] results in decreased expression of POSTN mRNA (PMID 39836092)
- [sodium arsenite results in increased abundance of Arsenic] which results in decreased expression of POSTN mRNA (PMID 39836092)
- [sodium arsenite results in increased abundance of Arsenic] which results in decreased expression of POT1 mRNA (PMID 39836092)
- monoisoamyl-2,3-dimercaptosuccinate inhibits the reaction [sodium arsenite results in decreased expression of POU5F1 mRNA] (PMID 19615344)
- QKI protein inhibits the reaction [sodium arsenite results in increased expression of POU5F1 mRNA] (PMID 29240254)
- SLC1A5 promotes the reaction [sodium arsenite results in increased expression of POU5F1 protein] (PMID 37393816)
- [sodium arsenite co-treated with Benzo(a)pyrene] results in increased expression of POU5F1 protein (PMID 37972769)
- [[sodium arsenite results in increased abundance of Arsenic] co-treated with [manganese chloride results in increased abundance of Manganese]] results in increased expression of PPA1 mRNA (PMID 39836092)
- [sodium arsenite results in increased abundance of Arsenic] which results in decreased expression of PPARG mRNA (PMID 36989998)
- [sodium arsenite results in increased abundance of Arsenic] which results in decreased expression of PPARG protein (PMID 36989998)
- [sodium arsenite results in increased abundance of Arsenic] which results in increased expression of PPAT mRNA (PMID 39836092)
- [[sodium arsenite results in increased abundance of Arsenic] co-treated with [manganese chloride results in increased abundance of Manganese]] results in increased expression of PPID mRNA (PMID 39836092)
- [sodium arsenite results in increased abundance of Arsenic] which results in increased expression of PPID mRNA (PMID 39836092)
- [[sodium arsenite results in increased abundance of Arsenic] co-treated with [manganese chloride results in increased abundance of Manganese]] results in increased expression of PPIF mRNA (PMID 39836092)
- [sodium arsenite results in increased abundance of Arsenic] which results in increased expression of PPIF mRNA (PMID 39836092)
- [sodium arsenite results in increased abundance of Arsenic] which results in decreased expression of PPIL2 mRNA (PMID 39836092)
- [[sodium arsenite results in increased abundance of Arsenic] co-treated with [manganese chloride results in increased abundance of Manganese]] results in decreased expression of PPIL3 mRNA (PMID 39836092)
- [sodium arsenite results in increased abundance of Arsenic] which results in decreased expression of PPIL3 mRNA (PMID 39836092)
- [sodium arsenite results in increased abundance of Arsenic] which results in increased expression of PPIL4 mRNA (PMID 39836092)
- [[sodium arsenite results in increased abundance of Arsenic] co-treated with [manganese chloride results in increased abundance of Manganese]] results in increased expression of PPIP5K2 mRNA (PMID 39836092)
- [sodium arsenite results in increased abundance of Arsenic] which results in increased expression of PPIP5K2 mRNA (PMID 39836092)
- [[sodium arsenite results in increased abundance of Arsenic] co-treated with [manganese chloride results in increased abundance of Manganese]] results in decreased expression of PPM1B mRNA (PMID 39836092)
- [sodium arsenite results in increased abundance of Arsenic] which results in decreased expression of PPM1B mRNA (PMID 39836092)
- [[sodium arsenite results in increased abundance of Arsenic] co-treated with [manganese chloride results in increased abundance of Manganese]] results in decreased expression of PPM1H mRNA (PMID 39836092)
- [sodium arsenite results in increased abundance of Arsenic] which results in decreased expression of PPM1H mRNA (PMID 39836092)
- [sodium arsenite co-treated with sodium arsenite deficiency] results in increased methylation of PPM1L gene (PMID 28336213)
- sodium arsenite deficiency inhibits the reaction [sodium arsenite results in increased expression of PPM1L mRNA] (PMID 28336213)
- [[sodium arsenite results in increased abundance of Arsenic] co-treated with [manganese chloride results in increased abundance of Manganese]] results in decreased expression of PPM1L mRNA (PMID 39836092)
- [sodium arsenite results in increased abundance of Arsenic] which results in decreased expression of PPM1L mRNA (PMID 39836092)
- sodium arsenite deficiency promotes the reaction [sodium arsenite results in increased expression of PPME1 mRNA] (PMID 28336213)
- [[sodium arsenite results in increased abundance of Arsenic] co-treated with [manganese chloride results in increased abundance of Manganese]] results in increased expression of PPME1 mRNA (PMID 39836092)
- [sodium arsenite results in increased abundance of Arsenic] which results in increased expression of PPME1 mRNA (PMID 39836092)
- [[sodium arsenite results in increased abundance of Arsenic] co-treated with [manganese chloride results in increased abundance of Manganese]] results in increased expression of PPP1R10 mRNA (PMID 39836092)
- [sodium arsenite results in increased abundance of Arsenic] which results in increased expression of PPP1R10 mRNA (PMID 39836092)
- [sodium arsenite co-treated with Tretinoin] results in decreased expression of PPP1R11 protein (PMID 39571964)
- [[sodium arsenite results in increased abundance of Arsenic] co-treated with [manganese chloride results in increased abundance of Manganese]] results in increased expression of PPP1R11 mRNA (PMID 39836092)
- [sodium arsenite results in increased abundance of Arsenic] which results in increased expression of PPP1R11 mRNA (PMID 39836092)
- [sodium arsenite results in increased abundance of arsenite] which results in decreased expression of PPP1R12B mRNA (PMID 38630284)
- [[sodium arsenite results in increased abundance of Arsenic] co-treated with [manganese chloride results in increased abundance of Manganese]] results in decreased expression of PPP1R16A mRNA (PMID 39836092)
- [sodium arsenite results in increased abundance of Arsenic] which results in decreased expression of PPP1R16A mRNA (PMID 39836092)
- [[sodium arsenite results in increased abundance of Arsenic] co-treated with [manganese chloride results in increased abundance of Manganese]] results in increased expression of PPP1R18 mRNA (PMID 39836092)
- [[sodium arsenite results in increased abundance of Arsenic] co-treated with [manganese chloride results in increased abundance of Manganese]] results in increased expression of PPP1R2 mRNA (PMID 39836092)
- [sodium arsenite results in increased abundance of Arsenic] which results in increased expression of PPP1R2 mRNA (PMID 39836092)
- [[sodium arsenite results in increased abundance of Arsenic] co-treated with [manganese chloride results in increased abundance of Manganese]] results in decreased expression of PPP1R37 mRNA (PMID 39836092)
- [sodium arsenite results in increased abundance of Arsenic] which results in decreased expression of PPP1R37 mRNA (PMID 39836092)
- [[sodium arsenite results in increased abundance of Arsenic] co-treated with [manganese chloride results in increased abundance of Manganese]] results in decreased expression of PPP1R3C mRNA (PMID 39836092)
- [[sodium arsenite results in increased abundance of Arsenic] co-treated with [manganese chloride results in increased abundance of Manganese]] results in increased expression of PPP1R8 mRNA (PMID 39836092)
- [sodium arsenite results in increased abundance of Arsenic] which results in increased expression of PPP1R8 mRNA (PMID 39836092)
- PPP2CA protein affects the reaction [sodium arsenite results in decreased phosphorylation of TFE3 protein] (PMID 29945972)
- PPP2CB protein affects the reaction [sodium arsenite results in decreased phosphorylation of TFE3 protein] (PMID 29945972)
- [[sodium arsenite results in increased abundance of Arsenic] co-treated with [manganese chloride results in increased abundance of Manganese]] results in increased expression of PPP2CB mRNA (PMID 39836092)
- [sodium arsenite results in increased abundance of Arsenic] which results in increased expression of PPP2CB mRNA (PMID 39836092)
- PPP2R1A protein affects the reaction [sodium arsenite results in decreased phosphorylation of TFE3 protein] (PMID 29945972)
- PPP2R2A protein affects the reaction [sodium arsenite results in decreased phosphorylation of TFE3 protein] (PMID 29945972)
- [[sodium arsenite results in increased abundance of Arsenic] co-treated with [manganese chloride results in increased abundance of Manganese]] results in decreased expression of PPP2R2B mRNA (PMID 39836092)
- [sodium arsenite results in increased abundance of Arsenic] which results in decreased expression of PPP2R2B mRNA (PMID 39836092)
- [sodium arsenite results in increased abundance of Arsenic] which results in decreased expression of PPP2R2C protein (PMID 35513056)
- [sodium arsenite results in increased abundance of arsenite] which results in decreased expression of PPP2R2C mRNA (PMID 32076005)
- [sodium arsenite results in increased abundance of Arsenic] which results in decreased expression of PPP2R2D mRNA (PMID 39836092)
- [[sodium arsenite results in increased abundance of Arsenic] co-treated with [manganese chloride results in increased abundance of Manganese]] results in increased expression of PPP2R3A mRNA (PMID 39836092)
- [[sodium arsenite results in increased abundance of Arsenic] co-treated with [manganese chloride results in increased abundance of Manganese]] results in decreased expression of PPP3CB mRNA (PMID 39836092)
- [sodium arsenite results in increased abundance of Arsenic] which results in decreased expression of PPP3CB mRNA (PMID 39836092)
- [sodium arsenite results in increased abundance of Arsenic] which results in increased expression of PPP4R3B mRNA (PMID 39836092)
- [sodium arsenite results in increased abundance of Arsenic] which results in decreased expression of PPP5C protein (PMID 35513056)
- [[sodium arsenite results in increased abundance of Arsenic] co-treated with [manganese chloride results in increased abundance of Manganese]] results in decreased expression of PPP6R3 mRNA (PMID 39836092)
- [sodium arsenite results in increased abundance of Arsenic] which results in decreased expression of PPP6R3 mRNA (PMID 39836092)
- [[sodium arsenite results in increased abundance of Arsenic] co-treated with [manganese chloride results in increased abundance of Manganese]] results in increased expression of PPTC7 mRNA (PMID 39836092)
- [sodium arsenite results in increased abundance of Arsenic] which results in increased expression of PPTC7 mRNA (PMID 39836092)
- [sodium arsenite results in increased abundance of Arsenic] which results in decreased expression of PRCP mRNA (PMID 39836092)
- [[sodium arsenite results in increased abundance of Arsenic] co-treated with [manganese chloride results in increased abundance of Manganese]] results in increased expression of PRDM10 mRNA (PMID 39836092)
- benzyloxycarbonylleucyl-leucyl-leucine aldehyde affects the reaction [[PRDX1 protein affects the susceptibility to sodium arsenite] which affects the expression of SLC2A3 protein] (PMID 38067110)
- PRDX1 protein affects the susceptibility to sodium arsenite (PMID 38067110)
- [PRDX1 protein affects the susceptibility to sodium arsenite] which affects the expression of and affects the localization of SLC2A3 protein (PMID 38067110)
- [PRDX1 protein affects the susceptibility to sodium arsenite] which affects the expression of SLC2A3 mRNA (PMID 38067110)
- [PRDX1 protein affects the susceptibility to sodium arsenite] which affects the expression of SLC2A3 protein (PMID 38067110)
- [PRDX1 protein affects the susceptibility to sodium arsenite] which affects the uptake of Glucose (PMID 38067110)
- PRDX1 protein affects the uptake of sodium arsenite (PMID 38067110)
- sodium arsenite affects the reaction [PRDX1 protein affects the expression of SLC2A3 mRNA] (PMID 38067110)
- [sodium arsenite co-treated with sodium arsenite deficiency] results in increased methylation of PRDX1 promoter (PMID 28336213)
- sodium arsenite deficiency inhibits the reaction [sodium arsenite results in decreased expression of PRDX1 mRNA] (PMID 28336213)
- [[sodium arsenite results in increased abundance of Arsenic] co-treated with [manganese chloride results in increased abundance of Manganese]] results in increased expression of PRDX1 mRNA (PMID 39836092)
- [sodium arsenite results in increased abundance of Arsenic] which results in increased expression of PRDX1 mRNA (PMID 39836092)
- [sodium arsenite results in increased abundance of arsenite] which results in increased expression of PRDX1 mRNA (PMID 32076005)
- [PRMT1 mutant form co-treated with sodium arsenite] results in increased expression of PRDX3 mRNA (PMID 23699174)
- [sodium arsenite results in increased abundance of Arsenic] which results in increased expression of PRDX3 mRNA (PMID 39836092)
- [sodium arsenite results in increased abundance of Arsenic] which results in increased expression of PRDX4 mRNA (PMID 39836092)
- [[sodium arsenite results in increased abundance of Arsenic] co-treated with [manganese chloride results in increased abundance of Manganese]] results in increased expression of PRDX6 mRNA (PMID 39836092)
- [sodium arsenite results in increased abundance of Arsenic] which results in increased expression of PRDX6 mRNA (PMID 39836092)
- [sodium arsenite results in increased abundance of Arsenic] which results in increased expression of PREX1 mRNA (PMID 39836092)
- [[sodium arsenite results in increased abundance of Arsenic] co-treated with [manganese chloride results in increased abundance of Manganese]] results in decreased expression of PRICKLE2 mRNA (PMID 39836092)
- [sodium arsenite results in increased abundance of Arsenic] which results in increased expression of PRIM2 mRNA (PMID 39836092)
- PRKAA1 protein affects the reaction [sodium arsenite results in increased expression of VEGFA mRNA] (PMID 16678800)
- PRKAA1 protein affects the reaction [sodium arsenite results in increased secretion of VEGFA protein] (PMID 16678800)
- [sodium arsenite co-treated with tetrandrine] affects the phosphorylation of PRKAA1 protein (PMID 30123091)
- sodium arsenite results in increased phosphorylation of and results in increased activity of PRKAA1 protein (PMID 16678800)
- dorsomorphin inhibits the reaction [sodium arsenite results in increased phosphorylation of PRKAG2 protein] (PMID 38734222)
- (R)-N-(furan-2-ylmethyl)-2-(2-methoxyphenyl)-2-(2-oxo-1,2-dihydroquinoline-6-sulfonamido)-N-(thiophen-2-ylmethyl)acetamide inhibits the reaction [sodium arsenite results in increased phosphorylation of PRKAG2 protein] (PMID 38734222)
- [sodium arsenite results in increased abundance of Arsenic] which results in decreased expression of PRKAG2 mRNA (PMID 39836092)
- [sodium arsenite co-treated with Tretinoin] results in increased expression of PRKAR1A protein (PMID 39571964)
- RTKI cpd inhibits the reaction [sodium arsenite affects the expression of PRKCD protein] (PMID 20082316)
- RTKI cpd inhibits the reaction [sodium arsenite results in decreased phosphorylation of PRKCD protein] (PMID 20082316)
- sodium arsenite promotes the reaction [2-(4-morpholinyl)-8-phenyl-4H-1-benzopyran-4-one results in decreased phosphorylation of PRKCD protein] (PMID 20082316)
- sodium arsenite promotes the reaction [Ethanol results in increased phosphorylation of PRKCD protein] (PMID 18182400)
- sodium arsenite promotes the reaction [Sirolimus results in decreased phosphorylation of PRKCD protein] (PMID 20082316)
- [sodium arsenite results in increased abundance of Arsenic] which results in decreased expression of PRKCE mRNA (PMID 39836092)
- sodium arsenite results in decreased expression of and affects the splicing of PRKCG mRNA (PMID 25879800)
- [sodium arsenite results in increased abundance of Arsenic] which results in increased expression of PRKCH mRNA (PMID 39836092)
- [sodium arsenite results in increased abundance of Arsenic] which results in decreased expression of PRKCI mRNA (PMID 39836092)
- [sodium arsenite results in increased abundance of Arsenic] which results in decreased expression of PRKCQ mRNA (PMID 39836092)
- [sodium arsenite results in increased abundance of Arsenic] which results in decreased expression of PRKD3 mRNA (PMID 39836092)
- [[sodium arsenite results in increased abundance of Arsenic] co-treated with [manganese chloride results in increased abundance of Manganese]] results in decreased expression of PRKDC mRNA (PMID 39836092)
- [sodium arsenite results in increased abundance of Arsenic] which results in decreased expression of PRKDC mRNA (PMID 39836092)
- [sodium arsenite co-treated with lead acetate] results in decreased expression of PRKRA protein (PMID 38072110)
- [PRMT1 mutant form co-treated with sodium arsenite] results in increased expression of TRAPPC6A mRNA (PMID 23699174)
- PRMT1 mutant form promotes the reaction [sodium arsenite results in increased expression of SPINK1 mRNA] (PMID 23699174)
- PRMT1 protein results in decreased susceptibility to sodium arsenite (PMID 23699174)
- [[sodium arsenite results in increased abundance of Arsenic] co-treated with [manganese chloride results in increased abundance of Manganese]] results in increased expression of PRMT3 mRNA (PMID 39836092)
- [sodium arsenite results in increased abundance of Arsenic] which results in increased expression of PRMT3 mRNA (PMID 39836092)
- [[sodium arsenite results in increased abundance of Arsenic] co-treated with [manganese chloride results in increased abundance of Manganese]] results in increased expression of PRNP mRNA (PMID 39836092)
- [sodium arsenite results in increased abundance of Arsenic] which results in increased expression of PRNP mRNA (PMID 39836092)
- [[sodium arsenite results in increased abundance of Arsenic] co-treated with [manganese chloride results in increased abundance of Manganese]] results in increased expression of PROCR mRNA (PMID 39836092)
- [sodium arsenite results in increased abundance of Arsenic] which results in increased expression of PROCR mRNA (PMID 39836092)
- [[sodium arsenite results in increased abundance of Arsenic] co-treated with [manganese chloride results in increased abundance of Manganese]] results in increased expression of PROSER1 mRNA (PMID 39836092)
- [sodium arsenite results in increased abundance of Arsenic] which results in increased expression of PROSER1 mRNA (PMID 39836092)
- [sodium arsenite results in increased abundance of Arsenic] which results in increased expression of PRPF18 mRNA (PMID 39836092)
- [[sodium arsenite results in increased abundance of Arsenic] co-treated with [manganese chloride results in increased abundance of Manganese]] results in decreased expression of PRPF19 mRNA (PMID 39836092)
- [sodium arsenite results in increased abundance of Arsenic] which results in increased expression of PRPF38B mRNA (PMID 39836092)
- [[sodium arsenite results in increased abundance of Arsenic] co-treated with [manganese chloride results in increased abundance of Manganese]] results in increased expression of PRPF39 mRNA (PMID 39836092)
- [sodium arsenite results in increased abundance of Arsenic] which results in increased expression of PRPF39 mRNA (PMID 39836092)
- [[sodium arsenite results in increased abundance of Arsenic] co-treated with [manganese chloride results in increased abundance of Manganese]] results in decreased expression of PRPF8 mRNA (PMID 39836092)
- [sodium arsenite results in increased abundance of Arsenic] which results in decreased expression of PRPF8 mRNA (PMID 39836092)
- [sodium arsenite results in increased abundance of Arsenic] which results in decreased expression of PRPSAP2 mRNA (PMID 39836092)
- [sodium arsenite results in increased abundance of Arsenic] which results in increased expression of PRR14 mRNA (PMID 39836092)
- [sodium arsenite results in increased abundance of Arsenic] which results in decreased expression of PRR14L mRNA (PMID 39836092)
- [sodium arsenite results in increased abundance of Arsenic] which results in decreased expression of PRR15 mRNA (PMID 39836092)
- [[sodium arsenite results in increased abundance of Arsenic] co-treated with [manganese chloride results in increased abundance of Manganese]] results in increased expression of PRR16 mRNA (PMID 39836092)
- [sodium arsenite results in increased abundance of Arsenic] which results in increased expression of PRR16 mRNA (PMID 39836092)
- sodium arsenite results in increased expression of and affects the splicing of PRR23A mRNA (PMID 25879800)
- [[sodium arsenite results in increased abundance of Arsenic] co-treated with [manganese chloride results in increased abundance of Manganese]] results in increased expression of PRR3 mRNA (PMID 39836092)
- [sodium arsenite results in increased abundance of Arsenic] which results in increased expression of PRR3 mRNA (PMID 39836092)
- [sodium arsenite results in increased abundance of Arsenic] which results in increased expression of PRRG1 mRNA (PMID 39836092)
- [[sodium arsenite results in increased abundance of Arsenic] co-treated with [manganese chloride results in increased abundance of Manganese]] results in decreased expression of PRSS12 mRNA (PMID 39836092)
- [sodium arsenite results in increased abundance of Arsenic] which results in decreased expression of PRSS12 mRNA (PMID 39836092)
- [sodium arsenite results in increased abundance of Arsenic] which results in increased expression of PRSS23 mRNA (PMID 39836092)
- [sodium arsenite results in increased abundance of Arsenic] which results in increased expression of PRSS27 mRNA (PMID 39836092)
- [[sodium arsenite results in increased abundance of Arsenic] co-treated with [manganese chloride results in increased abundance of Manganese]] results in decreased expression of PSAP mRNA (PMID 39836092)
- [sodium arsenite results in increased abundance of Arsenic] which results in decreased expression of PSAP mRNA (PMID 39836092)
- [[sodium arsenite results in increased abundance of Arsenic] co-treated with [manganese chloride results in increased abundance of Manganese]] results in increased expression of PSAT1 mRNA (PMID 39836092)
- [sodium arsenite results in increased abundance of Arsenic] which results in increased expression of PSAT1 mRNA (PMID 39836092)
- [sodium arsenite results in increased abundance of Arsenic] which results in decreased expression of PSD3 mRNA (PMID 39836092)
- [sodium arsenite results in increased abundance of Arsenic] which results in decreased expression of PSEN2 mRNA (PMID 39836092)
- [[sodium arsenite results in increased abundance of Arsenic] co-treated with [manganese chloride results in increased abundance of Manganese]] results in decreased expression of PSG4 mRNA (PMID 39836092)
- [sodium arsenite results in increased abundance of Arsenic] which results in decreased expression of PSG4 mRNA (PMID 39836092)
- [sodium arsenite results in increased abundance of Arsenic] which results in increased expression of PSMA1 mRNA (PMID 39836092)
- [[sodium arsenite results in increased abundance of Arsenic] co-treated with [manganese chloride results in increased abundance of Manganese]] results in increased expression of PSMA2 mRNA (PMID 39836092)
- [sodium arsenite results in increased abundance of Arsenic] which results in increased expression of PSMA2 mRNA (PMID 39836092)
- [sodium arsenite results in increased abundance of Arsenic] which results in increased expression of PSMA3 mRNA (PMID 39836092)
- [sodium arsenite results in increased abundance of Arsenic] which results in increased expression of PSMA4 mRNA (PMID 39836092)
- [[sodium arsenite results in increased abundance of Arsenic] co-treated with [manganese chloride results in increased abundance of Manganese]] results in increased expression of PSMA6 mRNA (PMID 39836092)
- [sodium arsenite results in increased abundance of Arsenic] which results in increased expression of PSMA6 mRNA (PMID 39836092)
- [sodium arsenite results in increased abundance of Arsenic] which results in increased expression of PSMA7 mRNA (PMID 39836092)
- [[sodium arsenite results in increased abundance of Arsenic] co-treated with [manganese chloride results in increased abundance of Manganese]] results in increased expression of PSMB1 mRNA (PMID 39836092)
